Pathway figure: Diacylglycerol Kinase alpha in X Linked Lymphoproliferative Disease Type 1
Paper: Diacylglycerol Kinase alpha in X Linked Lymphoproliferative Disease Type 1. Suresh Velnati, et al. Int J Mol Sci. 2021 Jun;22(11):5816. PMC8198409, F2
Candidate Homo sapiens genes, from OCR of the figure and alias matching: FYN, RASGRP1, DGKA
Candidate Mus musculus genes, from OCR of the figure and alias matching: Fyn, Rasgrp1, ras, Dgka

Caption: SAP signalling and DGKα inhibition. Upon TCR stimulation, the adaptor protein SAP binds to ITSMs sequences on the cytoplasmic tail of the SLAM-family and other receptors, competing with SHIP and SHP-1/2 phosphatases and promoting activator signals. At the membrane, SAP interacts with different binding partners, such as the FYN Kinase, PKCθ and NCK1, involved in T-cell activation. Moreover, SAP mediates the inhibition of DGKα, resulting in an accumulation of PLCγ-derived DAG, leading to MAPK pathway activation, pro-apoptotic molecules expression and cytokines production. Furthermore, the increased levels of DAG enhance PKCθ activity resulting in signalling which potentiates NFκB activation. In antigen-experienced CD8+ cells, these events trigger the RICD program, which promotes effector T-cells clearance and prevents excessive lymphoproliferation.
